Pathway: AMPK signaling pathway - Homo sapiens (human)
KEGG pathway hsa04152
Organism: Homo sapiens (human) (Eukaryotes > Animals > Mammals > Primates)
Class: Environmental Information Processing > Signal transduction

AMP-activated protein kinase (AMPK) is a serine threonine kinase that is highly conserved through evolution. AMPK system acts as a sensor of cellular energy status. It is activated by increases in the cellular AMP:ATP ratio caused by metabolic stresses that either interfere with ATP production (eg, deprivation for glucose or oxygen) or that accelerate ATP consumption (eg, muscle contraction). Several upstream kinases, including liver kinase B1 (LKB1), calcium/calmodulin kinase kinase-beta (CaMKK beta), and TGF-beta-activated kinase-1 (TAK-1), can activate AMPK by phosphorylating a threonine residue on its catalytic alpha-subunit. Once activated, AMPK leads to a concomitant inhibition of energy-consuming biosynthetic pathways, such as protein, fatty acid and glycogen synthesis, and activation of ATP-producing catabolic pathways, such as fatty acid oxidation and glycolysis.

Interactions and regulation
* Key: -> activation, -| inhibition, => induced expression, =| repressed expression, --- binding, -+- dissociation, ..> indirect effect, -/- lost interaction, ... state change.
* beta-D-Fructose 2,6-bisphosphate -> PFKL/PFKM/PFKP
* beta-D-Fructose 2,6-bisphosphate -| FBP1/FBP2
* HNF4A => G6PC1/G6PC2/G6PC3; PCK1/PCK2
* LEP -> LEPR
* MAP3K7 -> PRKAG2 group (PRKAG2, PRKAG3, PRKAA1, PRKAA2, PRKAB1, PRKAB2, PRKAG1) (phosphorylation)
* PRKAG2 group -| ELAVL1
* PRKAG2 group -> PFKFB1 group (PFKFB1, PFKFB2, PFKFB3, PFKFB4); EEF2K; PPARGC1A; MLYCD; the complex of TSC1 + TSC2 (phosphorylation)
* PRKAG2 group -| CRTC2; GYS1/GYS2; LIPE; HMGCR; ACACB; ACACA; MTOR/RPTOR/AKT1S1; TBC1D1; CFTR (phosphorylation)
* PRKAG2 group -> CD36 (indirect effect)
* PRKAG2 group -| SREBF1 (indirect effect)
* CRTC2 => PCK1/PCK2; PPARGC1A
* EEF2K -| EEF2
* ELAVL1 -> CCND1; CCNA2/CCNA1
* PPARGC1A ... PPARGC1A
* PPARGC1A => SLC2A4
* TBC1D1 -| RAB10 group (RAB10, RAB8A, RAB14, RAB2A, RAB11B)
* RAB10 group -> SLC2A4
* SREBF1 => FASN; ACACA; SCD/SCD5
* the complex of TSC1 + TSC2 -| RHEB
* RHEB -> MTOR/RPTOR/AKT1S1
* MTOR/RPTOR/AKT1S1 -> RPS6KB1/RPS6KB2; PPARG
* MTOR/RPTOR/AKT1S1 -| EIF4EBP1; ULK1
* CREB3 group (CREB3, CREB1, CREB3L4, CREB3L2, CREB3L3, CREB3L1, CREB5) --- CRTC2
* ADIPOQ -> ADIPOR1/ADIPOR2
* ADIPOR1/ADIPOR2 -> Calcium cation (indirect effect)
* Calcium cation -> CAMKK2
* CAMKK2 -> PRKAG2 group (phosphorylation)
* ADRA1A -> PRKAG2 group (indirect effect)
* the complex of STRADB/STRADA + CAB39/CAB39L + STK11 -> PRKAG2 group (phosphorylation)
* NAD+ -> SIRT1
* FOXO1/FOXO3 ... FOXO1/FOXO3
* CIDEA -| PRKAG2 group
* Malonyl-CoA -| CPT1C/CPT1A/CPT1B
* IGF1 -> IGF1R
* IGF1R -> IRS1/IRS4/IRS2
* IRS1/IRS4/IRS2 -> PIK3CA group (PIK3CA, PIK3CB, PIK3CD, PIK3R1, PIK3R2, PIK3R3)
* PIK3CA group -> Phosphatidylinositol-3,4,5-trisphosphate
* Phosphatidylinositol-3,4,5-trisphosphate -> PDPK1
* PDPK1 -> AKT3/AKT1/AKT2 (phosphorylation)
* AKT3/AKT1/AKT2 -| the complex of TSC1 + TSC2
* INS -> INSR
* INSR -> IRS1/IRS4/IRS2

Genes
* AKT3 (10000): AKT serine/threonine kinase 3 [K04456; EC 2.7.11.1]
* CREB3 (10488): cAMP responsive element binding protein 3 [K09048]
* CAMKK2 (10645): calcium/calmodulin dependent protein kinase kinase 2 [K07359; EC 2.7.11.17]
* CFTR (1080): CF transmembrane conductance regulator [K05031; EC 5.6.1.6]
* RAB10 (10890): RAB10, member RAS oncogene family [K07903]
* PPARGC1A (10891): PPARG coactivator 1 alpha [K07202]
* P3R3URF-PIK3R3 (110117499): P3R3URF-PIK3R3 readthrough [K02649]
* CIDEA (1149): cell death inducing DFFA like effector a [K25893]
* CPT1C (126129): carnitine palmitoyltransferase 1C [K08765, K19524; EC 2.3.1.21, 2.3.1.21]
* CPT1A (1374): carnitine palmitoyltransferase 1A [K08765; EC 2.3.1.21]
* CPT1B (1375): carnitine palmitoyltransferase 1B [K08765, K19523; EC 2.3.1.21, 2.3.1.21]
* CREB1 (1385): cAMP responsive element binding protein 1 [K05870]
* ADRA1A (148): adrenoceptor alpha 1A [K04135]
* CREB3L4 (148327): cAMP responsive element binding protein 3 like 4 [K09048]
* EEF2 (1938): eukaryotic translation elongation factor 2 [K03234]
* EIF4EBP1 (1978): eukaryotic translation initiation factor 4E binding protein 1 [K07205]
* ELAVL1 (1994): ELAV like RNA binding protein 1 [K13088]
* CRTC2 (200186): CREB regulated transcription coactivator 2 [K16333]
* AKT1 (207): AKT serine/threonine kinase 1 [K04456; EC 2.7.11.1]
* AKT2 (208): AKT serine/threonine kinase 2 [K04456; EC 2.7.11.1]
* FASN (2194): fatty acid synthase [K00665; EC 2.3.1.85]
* FBP1 (2203): fructose-bisphosphatase 1 [K03841; EC 3.1.3.11]
* FOXO1 (2308): forkhead box O1 [K07201]
* FOXO3 (2309): forkhead box O3 [K09408]
* TBC1D1 (23216): TBC1 domain family member 1 [K18341]
* SIRT1 (23411): sirtuin 1 [K11411; EC 2.3.1.286]
* MLYCD (23417): malonyl-CoA decarboxylase [K01578; EC 4.1.1.9]
* MTOR (2475): mechanistic target of rapamycin kinase [K07203; EC 2.7.11.1]
* G6PC1 (2538): glucose-6-phosphatase catalytic subunit 1 [K01084; EC 3.1.3.9]
* PPP2R3B (28227): protein phosphatase 2 regulatory subunit B''beta [K11583]
* EEF2K (29904): eukaryotic elongation factor 2 kinase [K08292; EC 2.7.11.20]
* GYS1 (2997): glycogen synthase 1 [K00693; EC 2.4.1.11]
* GYS2 (2998): glycogen synthase 2 [K00693; EC 2.4.1.11]
* ACACA (31): acetyl-CoA carboxylase alpha [K11262; EC 6.4.1.2, 6.3.4.14, 2.1.3.15]
* HMGCR (3156): 3-hydroxy-3-methylglutaryl-CoA reductase [K00021; EC 1.1.1.34]
* HNF4A (3172): hepatocyte nuclear factor 4 alpha [K07292]
* ACACB (32): acetyl-CoA carboxylase beta [K01946, K11262; EC 6.4.1.2, 6.3.4.14, 2.1.3.15, 6.4.1.2, 6.3.4.14, 2.1.3.15]
* IGF1 (3479): insulin like growth factor 1 [K05459]
* IGF1R (3480): insulin like growth factor 1 receptor [K05087; EC 2.7.10.1]
* INS (3630): insulin [K04526]
* INSR (3643): insulin receptor [K04527; EC 2.7.10.1]
* IRS1 (3667): insulin receptor substrate 1 [K16172]
* LEP (3952): leptin [K05424]
* LEPR (3953): leptin receptor [K05062]
* LIPE (3991): lipase E, hormone sensitive type [K07188; EC 3.1.1.79]
* RAB8A (4218): RAB8A, member RAS oncogene family [K07901]
* PCK1 (5105): phosphoenolpyruvate carboxykinase 1 [K01596; EC 4.1.1.32]
* PCK2 (5106): phosphoenolpyruvate carboxykinase 2, mitochondrial [K01596; EC 4.1.1.32]
* ADIPOR1 (51094): adiponectin receptor 1 [K07297]
* PRKAG2 (51422): protein kinase AMP-activated non-catalytic subunit gamma 2 [K07200]
* RAB14 (51552): RAB14, member RAS oncogene family [K07881]
* PDPK1 (5170): 3-phosphoinositide dependent protein kinase 1 [K06276; EC 2.7.11.1]
* CAB39 (51719): calcium binding protein 39 [K08272]
* PFKFB1 (5207): 6-phosphofructo-2-kinase/fructose-2,6-biphosphatase 1 [K01103, K19028; EC 2.7.1.105, 3.1.3.46, 2.7.1.105, 3.1.3.46]
* PFKFB2 (5208): 6-phosphofructo-2-kinase/fructose-2,6-biphosphatase 2 [K01103, K19029; EC 2.7.1.105, 3.1.3.46, 2.7.1.105, 3.1.3.46]
* PFKFB3 (5209): 6-phosphofructo-2-kinase/fructose-2,6-biphosphatase 3 [K01103; EC 2.7.1.105, 3.1.3.46]
* PFKFB4 (5210): 6-phosphofructo-2-kinase/fructose-2,6-biphosphatase 4 [K01103, K19030; EC 2.7.1.105, 3.1.3.46, 2.7.1.105, 3.1.3.46]
* PFKL (5211): phosphofructokinase, liver type [K00850; EC 2.7.1.11]
* PFKM (5213): phosphofructokinase, muscle [K00850; EC 2.7.1.11]
* PFKP (5214): phosphofructokinase, platelet [K00850; EC 2.7.1.11]
* PIK3CA (5290): phosphatidylinositol-4,5-bisphosphate 3-kinase catalytic subunit alpha [K00922; EC 2.7.1.153]
* PIK3CB (5291): phosphatidylinositol-4,5-bisphosphate 3-kinase catalytic subunit beta [K00922; EC 2.7.1.153]
* PIK3CD (5293): phosphatidylinositol-4,5-bisphosphate 3-kinase catalytic subunit delta [K00922; EC 2.7.1.153]
* PIK3R1 (5295): phosphoinositide-3-kinase regulatory subunit 1 [K02649]
* PIK3R2 (5296): phosphoinositide-3-kinase regulatory subunit 2 [K02649]
* PRKAG3 (53632): protein kinase AMP-activated non-catalytic subunit gamma 3 [K07200]
* PPARG (5468): peroxisome proliferator activated receptor gamma [K08530]
* PPP2R3C (55012): protein phosphatase 2 regulatory subunit B''gamma [K11583]
* PPP2CA (5515): protein phosphatase 2 catalytic subunit alpha [K04382; EC 3.1.3.16]
* PPP2CB (5516): protein phosphatase 2 catalytic subunit beta [K04382; EC 3.1.3.16]
* PPP2R1A (5518): protein phosphatase 2 scaffold subunit Aalpha [K03456]
* PPP2R1B (5519): protein phosphatase 2 scaffold subunit Abeta [K03456]
* PPP2R2A (5520): protein phosphatase 2 regulatory subunit Balpha [K04354]
* PPP2R2B (5521): protein phosphatase 2 regulatory subunit Bbeta [K04354]
* PPP2R2C (5522): protein phosphatase 2 regulatory subunit Bgamma [K04354]
* PPP2R3A (5523): protein phosphatase 2 regulatory subunit B''alpha [K11583]
* PPP2R5A (5525): protein phosphatase 2 regulatory subunit B'alpha [K11584]
* PPP2R5B (5526): protein phosphatase 2 regulatory subunit B'beta [K11584]
* PPP2R5C (5527): protein phosphatase 2 regulatory subunit B'gamma [K11584]
* PPP2R5D (5528): protein phosphatase 2 regulatory subunit B'delta [K11584]
* PPP2R5E (5529): protein phosphatase 2 regulatory subunit B'epsilon [K11584]
* STRADB (55437): STE20 related adaptor beta [K17532]
* PRKAA1 (5562): protein kinase AMP-activated catalytic subunit alpha 1 [K07198; EC 2.7.11.31]
* PRKAA2 (5563): protein kinase AMP-activated catalytic subunit alpha 2 [K07198; EC 2.7.11.31]
* PRKAB1 (5564): protein kinase AMP-activated non-catalytic subunit beta 1 [K07199]
* PRKAB2 (5565): protein kinase AMP-activated non-catalytic subunit beta 2 [K07199]
* PRKAG1 (5571): protein kinase AMP-activated non-catalytic subunit gamma 1 [K07200]
* PPP2R2D (55844): protein phosphatase 2 regulatory subunit Bdelta [K04354]
* RPTOR (57521): regulatory associated protein of MTOR complex 1 [K07204]
* G6PC2 (57818): glucose-6-phosphatase catalytic subunit 2 [K01084; EC 3.1.3.9]
* RAB2A (5862): RAB2A, member RAS oncogene family [K07877]
* CCND1 (595): cyclin D1 [K04503]
* RHEB (6009): Ras homolog, mTORC1 binding [K07208]
* RPS6KB1 (6198): ribosomal protein S6 kinase B1 [K04688; EC 2.7.11.1]
* RPS6KB2 (6199): ribosomal protein S6 kinase B2 [K04688; EC 2.7.11.1]
* SCD (6319): stearoyl-CoA desaturase [K00507; EC 1.14.19.1]
* CREB3L2 (64764): cAMP responsive element binding protein 3 like 2 [K09048]
* SLC2A4 (6517): solute carrier family 2 member 4 [K07191]
* SREBF1 (6720): sterol regulatory element binding transcription factor 1 [K07197]
* STK11 (6794): serine/threonine kinase 11 [K07298; EC 2.7.11.1]
* MAP3K7 (6885): mitogen-activated protein kinase kinase kinase 7 [K04427; EC 2.7.11.25]
* TSC1 (7248): TSC complex subunit 1 [K07206]
* TSC2 (7249): TSC complex subunit 2 [K07207]
* ADIPOR2 (79602): adiponectin receptor 2 [K07297]
* SCD5 (79966): stearoyl-CoA desaturase 5 [K00507; EC 1.14.19.1]
* CAB39L (81617): calcium binding protein 39 like [K08272]
* ULK1 (8408): unc-51 like autophagy activating kinase 1 [K21357; EC 2.7.11.1]
* AKT1S1 (84335): AKT1 substrate 1 [K16184]
* CREB3L3 (84699): cAMP responsive element binding protein 3 like 3 [K09048]
* IRS4 (8471): insulin receptor substrate 4 [K17446]
* PIK3R3 (8503): phosphoinositide-3-kinase regulatory subunit 3 [K02649]
* IRS2 (8660): insulin receptor substrate 2 [K07187]
* FBP2 (8789): fructose-bisphosphatase 2 [K03841; EC 3.1.3.11]
* CCNA2 (890): cyclin A2 [K06627]
* CCNA1 (8900): cyclin A1 [K06627]
* CREB3L1 (90993): cAMP responsive element binding protein 3 like 1 [K09048]
* RAB11B (9230): RAB11B, member RAS oncogene family [K07905]
* STRADA (92335): STE20 related adaptor alpha [K08271]
* G6PC3 (92579): glucose-6-phosphatase catalytic subunit 3 [K01084; EC 3.1.3.9]
* ADIPOQ (9370): adiponectin, C1Q and collagen domain containing [K07296]
* CD36 (948): CD36 molecule (CD36 blood group) [K06259]
* CREB5 (9586): cAMP responsive element binding protein 5 [K09047]

Compounds on the reference map, across all species
NAD+; ADP; AMP; Pyruvate; Acetyl-CoA; D-Glucose; Acyl-CoA; Calcium cation; Malonyl-CoA; D-Fructose 6-phosphate; Fatty acid; D-Fructose 1,6-bisphosphate; Quercetin; beta-D-Fructose 2,6-bisphosphate; alpha-D-Glucose 6-phosphate; Cl-; Berberine; beta-D-Glucose 6-phosphate; 1-(5'-Phosphoribosyl)-5-amino-4-imidazolecarboxamide; Phosphatidylinositol-3,4,5-trisphosphate; Metformin; Epigallocatechin gallate

Drugs
* Troglitazone (JAN/USAN/INN); Buformin (USAN/INN); Rosiglitazone maleate (JAN/USP); Metformin hydrochloride (JP19/USP); Pioglitazone hydrochloride (JP19/USP); Buformin hydrochloride (JP19); Farglitazar (USAN/INN); Metformin (USAN/INN); Peliglitazar (USAN); Phenformin (BAN); Phenformin hydrochloride; Pioglitazone (INN); Rosiglitazone (INN); Leriglitazone hydrochloride (USAN); Lobeglitazone (INN); Bocidelpar (USAN); Bocidelpar sulfate (USAN); Denifanstat (USAN/INN); Veligrotug (USAN/INN)

Related pathways
* Glycolysis / Gluconeogenesis; Fatty acid biosynthesis; Starch and sucrose metabolism; Biosynthesis of unsaturated fatty acids; Cell cycle; Autophagy - animal; mTOR signaling pathway; PI3K-Akt signaling pathway; Insulin signaling pathway; Adipocytokine signaling pathway

References
* Steinberg GR and Kemp BE. AMPK in Health and Disease. Physiol Rev 89:1025-78 (2009) doi:10.1152/physrev.00011.2008
* Hardie DG. The AMP-activated protein kinase pathway--new players upstream and downstream. J Cell Sci 117:5479-87 (2004) doi:10.1242/jcs.01540
* Russo GL et al. AMP-activated protein kinase: a target for old drugs against diabetes and cancer. Biochem Pharmacol 86:339-50 (2013) doi:10.1016/j.bcp.2013.05.023
* Ronnett GV et al. AMPK in the brain: its roles in energy balance and neuroprotection. J Neurochem 109 Suppl 1:17-23 (2009) doi:10.1111/j.1471-4159.2009.05916.x
* Li J and McCullough LD. Effects of AMP-activated protein kinase in cerebral ischemia. J Cereb Blood Flow Metab 30:480-92 (2010) doi:10.1038/jcbfm.2009.255
* Sanchez AM et al. The role of AMP-activated protein kinase in the coordination of skeletal muscle turnover and energy homeostasis. Am J Physiol Cell Physiol 303:C475-85 (2012) doi:10.1152/ajpcell.00125.2012
* Viollet B et al. Activation of AMP-activated protein kinase in the liver: a new strategy for the management of metabolic hepatic disorders. J Physiol 574:41-53 (2006) doi:10.1113/jphysiol.2006.108506
* Shackelford DB and Shaw RJ. The LKB1-AMPK pathway: metabolism and growth control in tumour suppression. Nat Rev Cancer 9:563-75 (2009) doi:10.1038/nrc2676
* Chung JH et al. Resveratrol as a calorie restriction mimetic: therapeutic implications. Trends Cell Biol 22:546-54 (2012) doi:10.1016/j.tcb.2012.07.004
* Iwabu M et al. Adiponectin and AdipoR1 regulate PGC-1alpha and mitochondria by Ca(2+) and AMPK/SIRT1. Nature 464:1313-9 (2010) doi:10.1038/nature08991
* Towler MC and Hardie DG. AMP-activated protein kinase in metabolic control and insulin signaling. Circ Res 100:328-41 (2007) doi:10.1161/01.RES.0000256090.42690.05
* Richter EA and Hargreaves M. Exercise, GLUT4, and skeletal muscle glucose uptake. Physiol Rev 93:993-1017 (2013) doi:10.1152/physrev.00038.2012
* Kahn BB et al. AMP-activated protein kinase: ancient energy gauge provides clues to modern understanding of metabolism. Cell Metab 1:15-25 (2005) doi:10.1016/j.cmet.2004.12.003
* Minokoshi Y et al. Regulatory role of leptin in glucose and lipid metabolism in skeletal muscle. Indian J Endocrinol Metab 16:S562-8 (2012) doi:10.4103/2230-8210.105573
* Guggino WB and Stanton BA. New insights into cystic fibrosis: molecular switches that regulate CFTR. Nat Rev Mol Cell Biol 7:426-36 (2006) doi:10.1038/nrm1949
* Cheng A and Saltiel AR. More TORC for the gluconeogenic engine. Bioessays 28:231-4 (2006) doi:10.1002/bies.20375
* Herrero-Martin G et al. TAK1 activates AMPK-dependent cytoprotective autophagy in TRAIL-treated epithelial cells. EMBO J 28:677-85 (2009) doi:10.1038/emboj.2009.8
* Morris DL and Rui L. Recent advances in understanding leptin signaling and leptin resistance. Am J Physiol Endocrinol Metab 297:E1247-59 (2009) doi:10.1152/ajpendo.00274.2009
* Minokoshi Y et al. Role of hypothalamic AMP-kinase in food intake regulation. Nutrition 24:786-90 (2008) doi:10.1016/j.nut.2008.06.002
* Miyamoto L et al. Leptin activates hepatic 5'-AMP-activated protein kinase through sympathetic nervous system and alpha1-adrenergic receptor: a potential mechanism for improvement of fatty liver in lipodystrophy by leptin. J Biol Chem 287:40441-7 (2012) doi:10.1074/jbc.M112.384545
